Dexamethasone (part 12 of 23)
Mus musculus, Comparative Toxicogenomics Database, MeSH D003907

- Dexamethasone inhibits the reaction [Glucose results in increased secretion of INS1 protein] (PMID 25851902)
- Dexamethasone inhibits the reaction [INS1 protein results in increased phosphorylation of RPS6KB1 protein] (PMID 33567340)
- dorsomorphin inhibits the reaction [[14-deoxy-11,12-didehydroandrographolide co-treated with 1-Methyl-3-isobutylxanthine co-treated with Dexamethasone co-treated with INS1 protein] results in increased phosphorylation of RPTOR protein] (PMID 30248417)
- dorsomorphin inhibits the reaction [14-deoxy-11,12-didehydroandrographolide inhibits the reaction [[1-Methyl-3-isobutylxanthine co-treated with Dexamethasone co-treated with INS1 protein] results in increased phosphorylation of RPS6KB1 protein]] (PMID 30248417)
- dorsomorphin inhibits the reaction [rotenoisin A inhibits the reaction [[INS1 protein co-treated with Dexamethasone co-treated with 1-Methyl-3-isobutylxanthine] results in increased expression of PPARG protein]] (PMID 30446312)
- Glycyrrhizic Acid inhibits the reaction [[Dexamethasone co-treated with 1-Methyl-3-isobutylxanthine co-treated with INS1 protein] results in increased expression of LPL mRNA] (PMID 34302803)
- Glycyrrhizic Acid inhibits the reaction [[Dexamethasone co-treated with 1-Methyl-3-isobutylxanthine co-treated with INS1 protein] results in increased expression of PPARG mRNA] (PMID 34302803)
- Glycyrrhizic Acid inhibits the reaction [[Dexamethasone co-treated with 1-Methyl-3-isobutylxanthine co-treated with INS1 protein] results in increased expression of SCD1 mRNA] (PMID 34302803)
- Glycyrrhizic Acid inhibits the reaction [[Dexamethasone co-treated with 1-Methyl-3-isobutylxanthine co-treated with INS1 protein] results in increased expression of SLC2A4 mRNA] (PMID 34302803)
- Glycyrrhizic Acid inhibits the reaction [[Dexamethasone co-treated with 1-Methyl-3-isobutylxanthine co-treated with INS1 protein] results in increased phosphorylation of MAPK1 protein] (PMID 34302803)
- Glycyrrhizic Acid inhibits the reaction [[Dexamethasone co-treated with 1-Methyl-3-isobutylxanthine co-treated with INS1 protein] results in increased phosphorylation of MAPK3 protein] (PMID 34302803)
- [INS1 protein co-treated with Dexamethasone co-treated with 1-Methyl-3-isobutylxanthine co-treated with Troglitazone] results in increased expression of JMJD6 mRNA (PMID 26117538)
- [INS1 protein co-treated with Dexamethasone co-treated with 1-Methyl-3-isobutylxanthine co-treated with Troglitazone] results in increased expression of JMJD6 protein (PMID 26117538)
- [INS1 protein co-treated with Dexamethasone co-treated with 1-Methyl-3-isobutylxanthine co-treated with Troglitazone] results in increased expression of PPARG protein (PMID 26117538)
- [INS1 protein co-treated with Dexamethasone co-treated with 1-Methyl-3-isobutylxanthine] results in increased activity of PARP1 protein (PMID 2523799)
- [INS1 protein co-treated with Dexamethasone co-treated with 1-Methyl-3-isobutylxanthine] results in increased expression of LPL protein (PMID 30446312)
- [INS1 protein co-treated with Dexamethasone co-treated with 1-Methyl-3-isobutylxanthine] results in increased expression of PPARG mRNA (PMID 26972250, 30446312)
- [INS1 protein co-treated with Dexamethasone co-treated with 1-Methyl-3-isobutylxanthine] results in increased expression of PPARG protein (PMID 11101056, 24576443, 30446312)
- [INS1 protein co-treated with Dexamethasone co-treated with 1-Methyl-3-isobutylxanthine] results in increased expression of SREBF1 protein (PMID 11101056)
- [INS1 protein co-treated with Dexamethasone co-treated with 1-Methyl-3-isobutylxanthine] results in increased phosphorylation of STAT5A protein (PMID 26972250)
- [INS1 protein co-treated with Dexamethasone co-treated with 1-Methyl-3-isobutylxanthine] results in increased phosphorylation of STAT5B protein (PMID 26972250)
- [INS1 protein co-treated with Dexamethasone co-treated with 1-Methyl-3-isobutylxanthine] results in increased secretion of LEP protein (PMID 27163856)
- [INS1 protein co-treated with Dexamethasone] results in increased expression of PPARG mRNA (PMID 11812925)
- INS1 protein inhibits the reaction [[Cyclic AMP co-treated with Dexamethasone] results in increased expression of PEPCK protein] (PMID 26847930)
- Ivermectin inhibits the reaction [[1-Methyl-3-isobutylxanthine co-treated with Dexamethasone co-treated with INS1 protein] results in increased expression of PPARG protein] (PMID 31199990)
- IWR-1 compound inhibits the reaction [Raloxifene Hydrochloride inhibits the reaction [[1-Methyl-3-isobutylxanthine co-treated with Dexamethasone co-treated with INS1 protein] results in increased expression of PPARG protein]] (PMID 31470850)
- JMJD6 mutant form inhibits the reaction [[INS1 protein co-treated with Dexamethasone co-treated with 1-Methyl-3-isobutylxanthine co-treated with Troglitazone] results in increased expression of PPARG protein] (PMID 26117538)
- (+)-JQ1 compound inhibits the reaction [[INS1 protein co-treated with Dexamethasone co-treated with 1-Methyl-3-isobutylxanthine co-treated with Troglitazone] results in increased expression of PPARG protein] (PMID 26117538)
- (+)-JQ1 compound inhibits the reaction [[INS1 protein co-treated with Dexamethasone co-treated with 1-Methyl-3-isobutylxanthine] results in increased expression of PPARG mRNA] (PMID 26972250)
- (+)-JQ1 compound inhibits the reaction [[INS1 protein co-treated with Dexamethasone co-treated with 1-Methyl-3-isobutylxanthine] results in increased phosphorylation of STAT5A protein] (PMID 26972250)
- (+)-JQ1 compound inhibits the reaction [[INS1 protein co-treated with Dexamethasone co-treated with 1-Methyl-3-isobutylxanthine] results in increased phosphorylation of STAT5B protein] (PMID 26972250)
- (+)-JQ1 compound inhibits the reaction [Rosiglitazone promotes the reaction [[INS1 protein co-treated with Dexamethasone co-treated with 1-Methyl-3-isobutylxanthine] results in increased expression of PPARG mRNA]] (PMID 26972250)
- (+)-JQ1 compound inhibits the reaction [[Triiodothyronine co-treated with Rosiglitazone co-treated with INS1 protein co-treated with Dexamethasone co-treated with 1-Methyl-3-isobutylxanthine] results in increased expression of UCP1 mRNA] (PMID 26972250)
- [mangiferin co-treated with 1-Methyl-3-isobutylxanthine co-treated with Dexamethasone co-treated with INS1 protein] results in increased expression of PPARA mRNA (PMID 32417366)
- [mangiferin co-treated with 1-Methyl-3-isobutylxanthine co-treated with Dexamethasone co-treated with INS1 protein] results in increased expression of PPARGC1A mRNA (PMID 32417366)
- [mangiferin co-treated with 1-Methyl-3-isobutylxanthine co-treated with Dexamethasone co-treated with INS1 protein] results in increased expression of PPARGC1A protein (PMID 32417366)
- [mangiferin co-treated with 1-Methyl-3-isobutylxanthine co-treated with Dexamethasone co-treated with INS1 protein] results in increased expression of PPARG protein (PMID 32417366)
- [mangiferin co-treated with 1-Methyl-3-isobutylxanthine co-treated with Dexamethasone co-treated with INS1 protein] results in increased expression of PRDM16 mRNA (PMID 32417366)
- [mangiferin co-treated with 1-Methyl-3-isobutylxanthine co-treated with Dexamethasone co-treated with INS1 protein] results in increased expression of PRDM16 protein (PMID 32417366)
- [mangiferin co-treated with 1-Methyl-3-isobutylxanthine co-treated with Dexamethasone co-treated with INS1 protein] results in increased expression of UCP1 protein (PMID 32417366)
- mono-(2-ethylhexyl)phthalate affects the reaction [[Dexamethasone co-treated with 1-Methyl-3-isobutylxanthine co-treated with INS1 protein] affects the expression of PPARG mRNA] (PMID 28921615)
- [Oleic Acid co-treated with Palmitic Acid] inhibits the reaction [INS1 protein inhibits the reaction [[Cyclic AMP co-treated with Dexamethasone] results in increased expression of PEPCK protein]] (PMID 26847930)
- [Palmitic Acid co-treated with 1-Methyl-3-isobutylxanthine co-treated with Dexamethasone co-treated with INS1 protein] results in decreased expression of LEP mRNA (PMID 34968464)
- [Palmitic Acid co-treated with 1-Methyl-3-isobutylxanthine co-treated with Dexamethasone co-treated with INS1 protein] results in decreased expression of NFYC mRNA (PMID 34968464)
- [Palmitic Acid co-treated with 1-Methyl-3-isobutylxanthine co-treated with Dexamethasone co-treated with INS1 protein] results in decreased expression of SIRT1 mRNA (PMID 34968464)
- [Palmitic Acid co-treated with 1-Methyl-3-isobutylxanthine co-treated with Dexamethasone co-treated with INS1 protein] results in decreased expression of TFAP2B mRNA (PMID 34968464)
- [Palmitic Acid co-treated with 1-Methyl-3-isobutylxanthine co-treated with Dexamethasone co-treated with INS1 protein] results in decreased secretion of LEP protein (PMID 34968464)
- Palmitic Acid inhibits the reaction [[sodium arsenite co-treated with 1-Methyl-3-isobutylxanthine co-treated with Dexamethasone co-treated with INS1 protein] results in decreased expression of TFAP2B mRNA] (PMID 34968464)
- Palmitic Acid promotes the reaction [[sodium arsenite co-treated with 1-Methyl-3-isobutylxanthine co-treated with Dexamethasone co-treated with INS1 protein] results in decreased expression of SIRT1 mRNA] (PMID 34968464)
- PIK3R1 protein affects the reaction [Dexamethasone inhibits the reaction [INS1 protein results in increased phosphorylation of RPS6KB1 protein]] (PMID 33567340)
- PIK3R1 protein affects the reaction [Dexamethasone results in increased expression of INS1 protein] (PMID 33567340)
- PIK3R1 protein affects the reaction [Dexamethasone results in increased secretion of INS1 protein] (PMID 28292967)
- [Plant Extracts co-treated with INS1 protein co-treated with Dexamethasone co-treated with 1-Methyl-3-isobutylxanthine] results in increased expression of NQO1 mRNA (PMID 27163856)
- [Plant Extracts co-treated with INS1 protein co-treated with Dexamethasone co-treated with 1-Methyl-3-isobutylxanthine] results in increased expression of NQO1 protein (PMID 27163856)
- Plant Extracts inhibits the reaction [[INS1 protein co-treated with Dexamethasone co-treated with 1-Methyl-3-isobutylxanthine] results in increased secretion of LEP protein] (PMID 27163856)
- potassium chromate(VI) inhibits the reaction [[INS1 protein co-treated with Dexamethasone co-treated with 1-Methyl-3-isobutylxanthine] results in increased expression of PPARG protein] (PMID 24576443)
- Quercetin inhibits the reaction [[Dexamethasone co-treated with 1-Methyl-3-isobutylxanthine co-treated with INS1 protein] results in increased expression of PPARG protein] (PMID 18586010)
- Quercetin inhibits the reaction [[Dexamethasone co-treated with 1-Methyl-3-isobutylxanthine co-treated with INS1 protein] results in increased expression of SREBF1 protein] (PMID 18586010)
- Quercetin inhibits the reaction [[Dexamethasone co-treated with 1-Methyl-3-isobutylxanthine co-treated with INS1 protein] results in increased phosphorylation of MAPK1 protein] (PMID 18586010)
- Quercetin inhibits the reaction [[Dexamethasone co-treated with 1-Methyl-3-isobutylxanthine co-treated with INS1 protein] results in increased phosphorylation of MAPK3 protein] (PMID 18586010)
- [quinoxyfen co-treated with Dexamethasone co-treated with 1-Methyl-3-isobutylxanthine co-treated with INS1 protein] results in increased expression of PLIN1 mRNA (PMID 34323617)
- [quinoxyfen co-treated with Dexamethasone co-treated with 1-Methyl-3-isobutylxanthine co-treated with INS1 protein] results in increased expression of SDHA protein (PMID 34323617)
- Raloxifene Hydrochloride inhibits the reaction [[1-Methyl-3-isobutylxanthine co-treated with Dexamethasone co-treated with INS1 protein] results in increased expression of PPARG protein] (PMID 31470850)
- Ritonavir inhibits the reaction [[INS1 protein co-treated with 1-Methyl-3-isobutylxanthine co-treated with Dexamethasone] results in increased expression of PPARG protein] (PMID 11101056)
- Ritonavir promotes the reaction [[INS1 protein co-treated with Dexamethasone co-treated with 1-Methyl-3-isobutylxanthine] results in increased expression of SREBF1 protein] (PMID 11101056)
- [Roscovitine co-treated with Dexamethasone co-treated with 1-Methyl-3-isobutylxanthine co-treated with INS1 protein] results in increased expression of PPARA mRNA (PMID 34323617)
- [Roscovitine co-treated with Dexamethasone co-treated with 1-Methyl-3-isobutylxanthine co-treated with INS1 protein] results in increased expression of PPARGC1A mRNA (PMID 34323617)
- [Rosiglitazone co-treated with 1-Methyl-3-isobutylxanthine co-treated with Dexamethasone co-treated with INS1 protein] results in increased expression of LEP mRNA (PMID 23086663)
- [Rosiglitazone co-treated with 1-Methyl-3-isobutylxanthine co-treated with Dexamethasone co-treated with INS1 protein] results in increased expression of LPL mRNA (PMID 23086663)
- [Rosiglitazone co-treated with 1-Methyl-3-isobutylxanthine co-treated with Dexamethasone co-treated with INS1 protein] results in increased expression of NRF1 mRNA (PMID 32417366)
- [Rosiglitazone co-treated with 1-Methyl-3-isobutylxanthine co-treated with Dexamethasone co-treated with INS1 protein] results in increased expression of PPARGC1A protein (PMID 32417366)
- [Rosiglitazone co-treated with 1-Methyl-3-isobutylxanthine co-treated with Dexamethasone co-treated with INS1 protein] results in increased expression of PRDM16 mRNA (PMID 32417366)
- [Rosiglitazone co-treated with 1-Methyl-3-isobutylxanthine co-treated with Dexamethasone co-treated with INS1 protein] results in increased expression of PRDM16 protein (PMID 32417366)
- [Rosiglitazone co-treated with 1-Methyl-3-isobutylxanthine co-treated with Dexamethasone co-treated with INS1 protein] results in increased expression of TFAM mRNA (PMID 32417366)
- [Rosiglitazone co-treated with 1-Methyl-3-isobutylxanthine co-treated with Dexamethasone co-treated with INS1 protein] results in increased expression of UCP1 protein (PMID 32417366)
- [Rosiglitazone co-treated with Dexamethasone co-treated with 1-Methyl-3-isobutylxanthine co-treated with INS1 protein] results in increased expression of PLIN1 mRNA (PMID 34323617)
- [Rosiglitazone co-treated with Dexamethasone co-treated with 1-Methyl-3-isobutylxanthine co-treated with INS1 protein] results in increased expression of PPARA mRNA (PMID 34323617)
- [Rosiglitazone co-treated with Dexamethasone co-treated with 1-Methyl-3-isobutylxanthine co-treated with INS1 protein] results in increased expression of PPARGC1A mRNA (PMID 34323617)
- [Rosiglitazone co-treated with Dexamethasone co-treated with 1-Methyl-3-isobutylxanthine co-treated with INS1 protein] results in increased expression of SDHA protein (PMID 34323617)
- Rosiglitazone promotes the reaction [[Dexamethasone co-treated with INS1 protein co-treated with 1-Methyl-3-isobutylxanthine] results in increased expression of LPL mRNA] (PMID 29094436)
- Rosiglitazone promotes the reaction [[Dexamethasone co-treated with INS1 protein co-treated with 1-Methyl-3-isobutylxanthine] results in increased expression of PPARG mRNA] (PMID 29094436)
- Rosiglitazone promotes the reaction [[Dexamethasone co-treated with INS1 protein co-treated with 1-Methyl-3-isobutylxanthine] results in increased expression of PPARG protein] (PMID 29094436)
- Rosiglitazone promotes the reaction [[INS1 protein co-treated with Dexamethasone co-treated with 1-Methyl-3-isobutylxanthine] results in increased expression of PPARG mRNA] (PMID 26972250)
- rotenoisin A inhibits the reaction [[INS1 protein co-treated with Dexamethasone co-treated with 1-Methyl-3-isobutylxanthine] results in increased expression of LPL protein] (PMID 30446312)
- rotenoisin A inhibits the reaction [[INS1 protein co-treated with Dexamethasone co-treated with 1-Methyl-3-isobutylxanthine] results in increased expression of PPARG mRNA] (PMID 30446312)
- rotenoisin A inhibits the reaction [[INS1 protein co-treated with Dexamethasone co-treated with 1-Methyl-3-isobutylxanthine] results in increased expression of PPARG protein] (PMID 30446312)
- Silybin inhibits the reaction [[1-Methyl-3-isobutylxanthine co-treated with Dexamethasone co-treated with INS1 protein] results in decreased expression of KLF2 mRNA] (PMID 25559859)
- Silybin inhibits the reaction [[1-Methyl-3-isobutylxanthine co-treated with Dexamethasone co-treated with INS1 protein] results in increased expression of KLF4 mRNA] (PMID 25559859)
- Silybin inhibits the reaction [[1-Methyl-3-isobutylxanthine co-treated with Dexamethasone co-treated with INS1 protein] results in increased expression of KLF5 mRNA] (PMID 25559859)
- Silybin inhibits the reaction [[1-Methyl-3-isobutylxanthine co-treated with Dexamethasone co-treated with INS1 protein] results in increased expression of LPIN1 protein] (PMID 25559859)
- Silybin inhibits the reaction [[1-Methyl-3-isobutylxanthine co-treated with Dexamethasone co-treated with INS1 protein] results in increased expression of PPARG protein] (PMID 25559859)
- Silybin inhibits the reaction [[1-Methyl-3-isobutylxanthine co-treated with Dexamethasone co-treated with INS1 protein] results in increased phosphorylation of MAPK1 protein] (PMID 25559859)
- Silybin inhibits the reaction [[1-Methyl-3-isobutylxanthine co-treated with Dexamethasone co-treated with INS1 protein] results in increased phosphorylation of MAPK3 protein] (PMID 25559859)
- Silybin inhibits the reaction [[1-Methyl-3-isobutylxanthine co-treated with Dexamethasone co-treated with INS1 protein] results in increased phosphorylation of RB1 protein] (PMID 25559859)
- [sodium arsenite co-treated with 1-Methyl-3-isobutylxanthine co-treated with Dexamethasone co-treated with INS1 protein] results in decreased expression of LEP mRNA (PMID 34968464)
- [sodium arsenite co-treated with 1-Methyl-3-isobutylxanthine co-treated with Dexamethasone co-treated with INS1 protein] results in decreased expression of NFYC mRNA (PMID 34968464)
- [sodium arsenite co-treated with 1-Methyl-3-isobutylxanthine co-treated with Dexamethasone co-treated with INS1 protein] results in decreased expression of PPARG mRNA (PMID 34968464)
- [sodium arsenite co-treated with 1-Methyl-3-isobutylxanthine co-treated with Dexamethasone co-treated with INS1 protein] results in decreased expression of SIRT1 mRNA (PMID 34968464)
- [sodium arsenite co-treated with 1-Methyl-3-isobutylxanthine co-treated with Dexamethasone co-treated with INS1 protein] results in decreased expression of SREBF1 mRNA (PMID 34968464)
- [sodium arsenite co-treated with 1-Methyl-3-isobutylxanthine co-treated with Dexamethasone co-treated with INS1 protein] results in decreased expression of TFAP2B mRNA (PMID 34968464)
- [sodium arsenite co-treated with 1-Methyl-3-isobutylxanthine co-treated with Dexamethasone co-treated with INS1 protein] results in decreased secretion of LEP protein (PMID 34968464)
- [sodium arsenite co-treated with Palmitic Acid co-treated with 1-Methyl-3-isobutylxanthine co-treated with Dexamethasone co-treated with INS1 protein] results in decreased expression of and results in decreased secretion of LEP protein (PMID 34968464)
- [sodium arsenite co-treated with Palmitic Acid co-treated with 1-Methyl-3-isobutylxanthine co-treated with Dexamethasone co-treated with INS1 protein] results in decreased expression of LEP mRNA (PMID 34968464)
- [sodium arsenite co-treated with Palmitic Acid co-treated with 1-Methyl-3-isobutylxanthine co-treated with Dexamethasone co-treated with INS1 protein] results in decreased expression of NFYC mRNA (PMID 34968464)
- [sodium arsenite co-treated with Palmitic Acid co-treated with 1-Methyl-3-isobutylxanthine co-treated with Dexamethasone co-treated with INS1 protein] results in decreased expression of PPARG mRNA (PMID 34968464)
- sodium arsenite inhibits the reaction [[Dexamethasone co-treated with 1-Methyl-3-isobutylxanthine co-treated with INS1 protein] results in increased expression of PPARG mRNA] (PMID 23152186)
- sodium arsenite inhibits the reaction [[INS1 protein co-treated with Dexamethasone] results in increased expression of PPARG mRNA] (PMID 11812925)
- sodium arsenite promotes the reaction [[Palmitic Acid co-treated with 1-Methyl-3-isobutylxanthine co-treated with Dexamethasone co-treated with INS1 protein] results in decreased expression of LEP mRNA] (PMID 34968464)
- sodium arsenite promotes the reaction [[Palmitic Acid co-treated with 1-Methyl-3-isobutylxanthine co-treated with Dexamethasone co-treated with INS1 protein] results in decreased expression of SIRT1 mRNA] (PMID 34968464)
- T 0070907 inhibits the reaction [[Rosiglitazone co-treated with 1-Methyl-3-isobutylxanthine co-treated with Dexamethasone co-treated with INS1 protein] results in increased expression of LEP mRNA] (PMID 23086663)
- T 0070907 inhibits the reaction [[Rosiglitazone co-treated with 1-Methyl-3-isobutylxanthine co-treated with Dexamethasone co-treated with INS1 protein] results in increased expression of LPL mRNA] (PMID 23086663)
- T 0070907 inhibits the reaction [[triflumizol co-treated with 1-Methyl-3-isobutylxanthine co-treated with Dexamethasone co-treated with INS1 protein] results in increased expression of LEP mRNA] (PMID 23086663)
- T 0070907 inhibits the reaction [[triflumizol co-treated with 1-Methyl-3-isobutylxanthine co-treated with Dexamethasone co-treated with INS1 protein] results in increased expression of LPL mRNA] (PMID 23086663)
- [tetrabromobisphenol A co-treated with Dexamethasone co-treated with 1-Methyl-3-isobutylxanthine co-treated with INS1 protein] results in increased expression of PLIN1 mRNA (PMID 34323617)
- [tetrabromobisphenol A co-treated with Dexamethasone co-treated with 1-Methyl-3-isobutylxanthine co-treated with INS1 protein] results in increased expression of PPARA mRNA (PMID 34323617)
- [tetrabromobisphenol A co-treated with Dexamethasone co-treated with 1-Methyl-3-isobutylxanthine co-treated with INS1 protein] results in increased expression of PPARG mRNA (PMID 34323617)
- Tetrachlorodibenzodioxin inhibits the reaction [[Dexamethasone co-treated with Rosiglitazone co-treated with 1-Methyl-3-isobutylxanthine co-treated with INS1 protein] results in decreased expression of KLF4 mRNA] (PMID 16054899)
- Tetrachlorodibenzodioxin inhibits the reaction [[Dexamethasone co-treated with Rosiglitazone co-treated with 1-Methyl-3-isobutylxanthine co-treated with INS1 protein] results in decreased expression of KLF5 mRNA] (PMID 16054899)
- Tetrachlorodibenzodioxin inhibits the reaction [[Dexamethasone co-treated with Rosiglitazone co-treated with 1-Methyl-3-isobutylxanthine co-treated with INS1 protein] results in decreased expression of MARCKS mRNA] (PMID 16054899)
- Tetrachlorodibenzodioxin inhibits the reaction [[Dexamethasone co-treated with Rosiglitazone co-treated with 1-Methyl-3-isobutylxanthine co-treated with INS1 protein] results in decreased expression of OGN mRNA] (PMID 16054899)
- Tetrachlorodibenzodioxin inhibits the reaction [[Dexamethasone co-treated with Rosiglitazone co-treated with 1-Methyl-3-isobutylxanthine co-treated with INS1 protein] results in decreased expression of PDGFRB mRNA] (PMID 16054899)
- Tetrachlorodibenzodioxin inhibits the reaction [[Dexamethasone co-treated with Rosiglitazone co-treated with 1-Methyl-3-isobutylxanthine co-treated with INS1 protein] results in decreased expression of PLTP mRNA] (PMID 16054899)
- Tetrachlorodibenzodioxin inhibits the reaction [[Dexamethasone co-treated with Rosiglitazone co-treated with 1-Methyl-3-isobutylxanthine co-treated with INS1 protein] results in decreased expression of TIMP1 mRNA] (PMID 16054899)
- Tetrachlorodibenzodioxin inhibits the reaction [[Dexamethasone co-treated with Rosiglitazone co-treated with 1-Methyl-3-isobutylxanthine co-treated with INS1 protein] results in decreased expression of TIMP2 mRNA] (PMID 16054899)
- Tetrachlorodibenzodioxin inhibits the reaction [[Dexamethasone co-treated with Rosiglitazone co-treated with 1-Methyl-3-isobutylxanthine co-treated with INS1 protein] results in decreased expression of TNFRSF11B mRNA] (PMID 16054899)
- Tetrachlorodibenzodioxin inhibits the reaction [[Dexamethasone co-treated with Rosiglitazone co-treated with 1-Methyl-3-isobutylxanthine co-treated with INS1 protein] results in decreased expression of TUBA1A mRNA] (PMID 16054899)
- Tetrachlorodibenzodioxin inhibits the reaction [[Dexamethasone co-treated with Rosiglitazone co-treated with 1-Methyl-3-isobutylxanthine co-treated with INS1 protein] results in decreased expression of VCAM1 mRNA] (PMID 16054899)
- Tetrachlorodibenzodioxin inhibits the reaction [[Dexamethasone co-treated with Rosiglitazone co-treated with 1-Methyl-3-isobutylxanthine co-treated with INS1 protein] results in increased expression of IRS2 mRNA] (PMID 16054899)
- Tetrachlorodibenzodioxin inhibits the reaction [[Dexamethasone co-treated with Rosiglitazone co-treated with 1-Methyl-3-isobutylxanthine co-treated with INS1 protein] results in increased expression of LDHB mRNA] (PMID 16054899)
- Tetrachlorodibenzodioxin inhibits the reaction [[Dexamethasone co-treated with Rosiglitazone co-treated with 1-Methyl-3-isobutylxanthine co-treated with INS1 protein] results in increased expression of LGALS1 mRNA] (PMID 16054899)
- Tetrachlorodibenzodioxin inhibits the reaction [[Dexamethasone co-treated with Rosiglitazone co-treated with 1-Methyl-3-isobutylxanthine co-treated with INS1 protein] results in increased expression of LPL mRNA] (PMID 16054899)
- Tetrachlorodibenzodioxin inhibits the reaction [[Dexamethasone co-treated with Rosiglitazone co-treated with 1-Methyl-3-isobutylxanthine co-treated with INS1 protein] results in increased expression of MAPK4 mRNA] (PMID 16054899)
- Tetrachlorodibenzodioxin inhibits the reaction [[Dexamethasone co-treated with Rosiglitazone co-treated with 1-Methyl-3-isobutylxanthine co-treated with INS1 protein] results in increased expression of MGLL mRNA] (PMID 16054899)
- Tetrachlorodibenzodioxin inhibits the reaction [[Dexamethasone co-treated with Rosiglitazone co-treated with 1-Methyl-3-isobutylxanthine co-treated with INS1 protein] results in increased expression of MGST1 mRNA] (PMID 16054899)
- Tetrachlorodibenzodioxin inhibits the reaction [[Dexamethasone co-treated with Rosiglitazone co-treated with 1-Methyl-3-isobutylxanthine co-treated with INS1 protein] results in increased expression of NAMPT mRNA] (PMID 16054899)
- Tetrachlorodibenzodioxin inhibits the reaction [[Dexamethasone co-treated with Rosiglitazone co-treated with 1-Methyl-3-isobutylxanthine co-treated with INS1 protein] results in increased expression of ORM1 mRNA] (PMID 16054899)
- Tetrachlorodibenzodioxin inhibits the reaction [[Dexamethasone co-treated with Rosiglitazone co-treated with 1-Methyl-3-isobutylxanthine co-treated with INS1 protein] results in increased expression of ORM2 mRNA] (PMID 16054899)
- Tetrachlorodibenzodioxin inhibits the reaction [[Dexamethasone co-treated with Rosiglitazone co-treated with 1-Methyl-3-isobutylxanthine co-treated with INS1 protein] results in increased expression of ORM3 mRNA] (PMID 16054899)
- Tetrachlorodibenzodioxin inhibits the reaction [[Dexamethasone co-treated with Rosiglitazone co-treated with 1-Methyl-3-isobutylxanthine co-treated with INS1 protein] results in increased expression of PCX mRNA] (PMID 16054899)
- Tetrachlorodibenzodioxin inhibits the reaction [[Dexamethasone co-treated with Rosiglitazone co-treated with 1-Methyl-3-isobutylxanthine co-treated with INS1 protein] results in increased expression of PLIN2 mRNA] (PMID 16054899)
- Tetrachlorodibenzodioxin inhibits the reaction [[Dexamethasone co-treated with Rosiglitazone co-treated with 1-Methyl-3-isobutylxanthine co-treated with INS1 protein] results in increased expression of PLXNA2 mRNA] (PMID 16054899)
- Tetrachlorodibenzodioxin inhibits the reaction [[Dexamethasone co-treated with Rosiglitazone co-treated with 1-Methyl-3-isobutylxanthine co-treated with INS1 protein] results in increased expression of PPARG mRNA] (PMID 16054899)
- Tetrachlorodibenzodioxin inhibits the reaction [[Dexamethasone co-treated with Rosiglitazone co-treated with 1-Methyl-3-isobutylxanthine co-treated with INS1 protein] results in increased expression of PTP4A1 mRNA] (PMID 16054899)
- Tetrachlorodibenzodioxin inhibits the reaction [[Dexamethasone co-treated with Rosiglitazone co-treated with 1-Methyl-3-isobutylxanthine co-treated with INS1 protein] results in increased expression of SCD1 mRNA] (PMID 16054899)
- Tetrachlorodibenzodioxin inhibits the reaction [[Dexamethasone co-treated with Rosiglitazone co-treated with 1-Methyl-3-isobutylxanthine co-treated with INS1 protein] results in increased expression of SERPINE1 mRNA] (PMID 16054899)
- Tetrachlorodibenzodioxin inhibits the reaction [[Dexamethasone co-treated with Rosiglitazone co-treated with 1-Methyl-3-isobutylxanthine co-treated with INS1 protein] results in increased expression of SLC4A4 mRNA] (PMID 16054899)
- Tetrachlorodibenzodioxin inhibits the reaction [[Dexamethasone co-treated with Rosiglitazone co-treated with 1-Methyl-3-isobutylxanthine co-treated with INS1 protein] results in increased expression of SREBF1 mRNA] (PMID 16054899)
